Ethanol (part 12 of 16)
Mus musculus, Comparative Toxicogenomics Database, MeSH D000431

- [Zinc deficiency co-treated with Ethanol] results in increased expression of TXN protein (PMID 24155903)
- Ethanol affects the expression of and affects the splicing of TXNDC16 mRNA (PMID 30319688)
- allyl sulfide inhibits the reaction [[ethylene dichloride co-treated with Ethanol] results in increased expression of TXNIP protein] (PMID 37150348)
- [ethylene dichloride co-treated with Ethanol] results in increased expression of TXNIP protein (PMID 37150348)
- diallyl disulfide inhibits the reaction [Ethanol results in decreased expression of TXNRD1 protein] (PMID 35526736)
- Ethanol affects the expression of and affects the splicing of U2AF2 mRNA (PMID 30319688)
- Ethanol affects the expression of and affects the splicing of UBALD1 mRNA (PMID 30319688)
- Ethanol affects the expression of and affects the splicing of UBE2A mRNA (PMID 30319688)
- Ethanol affects the expression of and affects the splicing of UBE2Q2 mRNA (PMID 30319688)
- Ethanol affects the expression of and affects the splicing of UBE2R2 mRNA (PMID 30319688)
- Ethanol affects the expression of and affects the splicing of UBL5 mRNA (PMID 30319688)
- Ethanol affects the expression of and affects the splicing of UBR4 mRNA (PMID 30319688)
- Ethanol promotes the reaction [Dietary Fats results in decreased expression of UCP2 protein] (PMID 25549548)
- Rosiglitazone inhibits the reaction [Ethanol results in decreased expression of UCP2 mRNA] (PMID 20007851)
- [Carbon Tetrachloride co-treated with Ethanol] results in increased expression of UHRF1 mRNA (PMID 30517762)
- Ethanol affects the expression of and affects the splicing of ULK1 mRNA (PMID 30319688)
- Ethanol results in increased expression of and results in decreased phosphorylation of ULK1 protein (PMID 23448468)
- Ethanol affects the expression of and affects the splicing of UMAD1 mRNA (PMID 30319688)
- [Carbon Tetrachloride co-treated with Ethanol] results in increased expression of UNC119 mRNA (PMID 30517762)
- Ethanol affects the expression of and affects the splicing of UNC13C mRNA (PMID 30319688)
- Ethanol affects the expression of and affects the splicing of USP2 mRNA (PMID 30319688)
- Ethanol affects the expression of and affects the splicing of USP20 mRNA (PMID 30319688)
- Ethanol affects the expression of and affects the splicing of VAMP4 mRNA (PMID 30319688)
- Ethanol affects the expression of and affects the splicing of VAT1L mRNA (PMID 30319688)
- [Carbon Tetrachloride co-treated with Ethanol] results in increased expression of VCAM1 mRNA (PMID 30517762)
- Ethanol affects the expression of and affects the splicing of VCP mRNA (PMID 30319688)
- Ethanol affects the expression of and affects the splicing of VDAC3 mRNA (PMID 30319688)
- Resveratrol inhibits the reaction [Ethanol results in increased activity of VEGFA protein] (PMID 21086752)
- [Thioacetamide co-treated with Ethanol] results in increased expression of VEGFA protein (PMID 16780996)
- Vitamin E inhibits the reaction [Ethanol results in increased activity of VEGFA protein] (PMID 21086752)
- [Carbon Tetrachloride co-treated with Ethanol] results in increased expression of VLDLR mRNA (PMID 30517762)
- Ethanol affects the expression of and affects the splicing of VLDLR mRNA (PMID 30319688)
- Rosiglitazone inhibits the reaction [Ethanol results in decreased expression of VLDLR mRNA] (PMID 22173916)
- Ethanol affects the expression of and affects the splicing of VPS35 mRNA (PMID 30319688)
- Ethanol affects the expression of and affects the splicing of VSNL1 mRNA (PMID 30319688)
- [Carbon Tetrachloride co-treated with Ethanol] results in increased expression of VWF mRNA (PMID 30517762)
- Ethanol affects the expression of and affects the splicing of WAC mRNA (PMID 30319688)
- Ethanol affects the expression of and affects the splicing of WDFY3 mRNA (PMID 30319688)
- Ethanol affects the expression of and affects the splicing of WDR13 mRNA (PMID 30319688)
- [Carbon Tetrachloride co-treated with Ethanol] results in increased expression of WEE1 mRNA (PMID 30517762)
- Ethanol affects the expression of and affects the splicing of WNK2 mRNA (PMID 30319688)
- [Carbon Tetrachloride co-treated with Ethanol] results in decreased expression of XIRP1 mRNA (PMID 30517762)
- Ethanol affects the expression of and affects the splicing of YAF2 mRNA (PMID 30319688)
- Ethanol affects the expression of and affects the splicing of YWHAB mRNA (PMID 30319688)
- Ethanol affects the expression of and affects the splicing of YWHAE mRNA (PMID 30319688)
- [Carbon Tetrachloride co-treated with Ethanol] results in increased expression of YWHAH mRNA (PMID 30517762)
- Ethanol affects the expression of and affects the splicing of YWHAZ mRNA (PMID 30319688)
- AM 251 inhibits the reaction [Ethanol results in increased expression of YY1 mRNA] (PMID 28095641)
- Melatonin inhibits the reaction [Ethanol results in increased expression of YY1 mRNA] (PMID 28095641)
- Melatonin inhibits the reaction [Ethanol results in increased expression of YY1 protein] (PMID 28095641)
- [Carbon Tetrachloride co-treated with Ethanol] results in decreased expression of ZBTB32 mRNA (PMID 30517762)
- Ethanol affects the expression of and affects the splicing of ZBTB4 mRNA (PMID 30319688)
- Ethanol affects the expression of and affects the splicing of ZEB2 mRNA (PMID 30319688)
- Ethanol affects the expression of and affects the splicing of ZFP180 mRNA (PMID 30319688)
- Ethanol affects the expression of and affects the splicing of ZHX1 mRNA (PMID 30319688)
- Ethanol affects the expression of and affects the splicing of ZIC1 mRNA (PMID 30319688)
- Ethanol affects the expression of and affects the splicing of ZMYND11 mRNA (PMID 30319688)
- Ethanol affects the expression of and affects the splicing of ZRANB2 mRNA (PMID 30319688)

Effects on cell and tissue processes:
- Ethanol results in increased acetaldehyde biosynthetic process, in Plasma (PMID 23448468)
- [NFE2L2 protein affects the susceptibility to Ethanol] which affects acetaldehyde catabolic process, in Liver (PMID 30248482)
- Ethanol affects acetaldehyde metabolic process, in Serum (PMID 39988212)
- [Ethanol affects acetaldehyde metabolic process] which results in increased abundance of Acetaldehyde, in Serum (PMID 39988212)
- Ethanol affects acetate metabolic process, in Serum (PMID 39988212)
- [Ethanol affects acetate metabolic process] which results in increased abundance of Acetic Acid, in Serum (PMID 39988212)
- diallyl disulfide inhibits the reaction [[[Ethanol co-treated with Lipopolysaccharides] results in increased negative regulation of peptidyl-threonine phosphorylation] which results in decreased [acetyl-CoA carboxylase] kinase activity], in Hepatocytes, Cell Line (PMID 35526736)
- diallyl disulfide inhibits the reaction [[Ethanol results in increased negative regulation of peptidyl-threonine phosphorylation] which results in decreased [acetyl-CoA carboxylase] kinase activity], in Liver (PMID 35526736)
- [[Ethanol co-treated with Lipopolysaccharides] results in increased negative regulation of peptidyl-threonine phosphorylation] which results in decreased [acetyl-CoA carboxylase] kinase activity, in Hepatocytes, Cell Line (PMID 35526736)
- [Ethanol results in increased negative regulation of peptidyl-threonine phosphorylation] which results in decreased [acetyl-CoA carboxylase] kinase activity, in Liver (PMID 35526736)
- acanthoic acid inhibits the reaction [Ethanol results in decreased activation of protein kinase activity], in Liver (PMID 28964808)
- acanthoic acid inhibits the reaction [[Ethanol results in decreased activation of protein kinase activity] which results in decreased AMP-activated protein kinase activity], in Liver (PMID 28964808)
- Ethanol results in decreased activation of protein kinase activity, in Liver (PMID 28964808)
- [Ethanol results in decreased activation of protein kinase activity] which results in decreased AMP-activated protein kinase activity, in Liver (PMID 28964808)
- Ethanol affects adult locomotory behavior (PMID 30319688, 34864093)
- ferrostatin-1 inhibits the reaction [Ethanol affects adult locomotory behavior] (PMID 34864093)
- Ethanol affects adult walking behavior (PMID 34864093)
- 5,7-dihydroxy-6-methoxy-2-phenylchromen-4-one inhibits the reaction [Ethanol results in increased alkaline phosphatase activity], in Serum (PMID 29476730)
- dihydromyricetin inhibits the reaction [Ethanol results in increased alkaline phosphatase activity], in Serum (PMID 28419832)
- Ethanol results in increased alkaline phosphatase activity, in Serum (PMID 28419832, 28797650, 29476730)
- Plant Extracts inhibits the reaction [Ethanol results in increased alkaline phosphatase activity], in Serum (PMID 28797650)
- Silymarin inhibits the reaction [Ethanol results in increased alkaline phosphatase activity], in Serum (PMID 28797650)
- Ethanol results in increased amylase activity, in Plasma (PMID 30248482)
- [BRCA1 gene mutant form results in increased susceptibility to Ethanol] which affects anterior neuropore closure, in Embryo, Mammalian (PMID 26629949)
- CAT gene mutant form promotes the reaction [Ethanol results in decreased anterior neuropore closure], in Embryo, Mammalian, Neural Tube (PMID 26074427)
- [CAT protein binds to Polyethylene Glycols] inhibits the reaction [CAT gene mutant form promotes the reaction [Ethanol results in decreased anterior neuropore closure]], in Embryo, Mammalian, Neural Tube (PMID 26074427)
- Ethanol results in decreased anterior neuropore closure, in Embryo, Mammalian, Neural Tube (PMID 26074427)
- [OGG1 mutant form results in increased susceptibility to Ethanol] which results in decreased anterior neuropore closure, in Embryonic Structures (PMID 25354798)
- phenyl-N-tert-butylnitrone inhibits the reaction [[OGG1 mutant form results in increased susceptibility to Ethanol] which results in decreased anterior neuropore closure], in Embryonic Structures (PMID 25354798)
- Ethanol results in increased apoptotic nuclear changes, in Neural Crest, Cell Line (PMID 29069573)
- sulforaphane inhibits the reaction [Ethanol results in increased apoptotic nuclear changes], in Neural Crest, Cell Line (PMID 29069573)
- Berberine inhibits the reaction [Ethanol results in increased apoptotic process], in Liver (PMID 25455889)
- [Bicuculline co-treated with Ethanol] results in increased apoptotic process, in Hepatocytes (PMID 29044621)
- Cimetidine inhibits the reaction [Ethanol results in increased apoptotic process], in Gastric Mucosa (PMID 27983966)
- [Dietary Fats co-treated with Cholesterol, Dietary co-treated with Dietary Sucrose co-treated with Fructose co-treated with Ethanol] results in increased apoptotic process, in Liver (PMID 37271273)
- Drugs, Chinese Herbal inhibits the reaction [Ethanol results in increased apoptotic process], in Gastric Mucosa (PMID 27983966)
- Ethanol results in decreased apoptotic process, in Hepatocytes, Cell Line (PMID 37271273)
- Ethanol results in increased apoptotic process, in Tibia, Bone Marrow (PMID 22892342)
- Ethanol results in increased apoptotic process, in Liver (PMID 20067348, 23832548, 25455889)
- Ethanol results in increased apoptotic process, in Kupffer Cells (PMID 23832548)
- Ethanol results in increased apoptotic process, in Gastric Mucosa (PMID 27983966)
- Ethanol results in increased apoptotic process, in Brain (PMID 28427893)
- Ethanol results in increased apoptotic process, in Hippocampus, Dentate Gyrus (PMID 29800586)
- Ethanol results in increased apoptotic process, in Hepatocytes (PMID 29044621)
- gamma-Aminobutyric Acid inhibits the reaction [Ethanol results in increased apoptotic process], in Hepatocytes (PMID 29044621)
- Hydralazine inhibits the reaction [Ethanol results in increased apoptotic process], in Liver (PMID 28119953)
- Memantine inhibits the reaction [Ethanol results in increased apoptotic process], in Hippocampus, Dentate Gyrus (PMID 29800586)
- Muscimol inhibits the reaction [Ethanol results in increased apoptotic process], in Hepatocytes (PMID 29044621)
- [Palmitic Acid co-treated with Ethanol] results in increased apoptotic process, in Hepatocytes, Cell Line (PMID 37271273)
- Vitamin D inhibits the reaction [Ethanol results in increased apoptotic process], in Tibia, Bone Marrow (PMID 22892342)
- Vitamin E inhibits the reaction [Ethanol results in increased apoptotic process], in Liver (PMID 20067348)
- Ethanol results in increased autophagosome, in Hepatocytes, Cells, Cultured (PMID 24095927)
- Resveratrol promotes the reaction [Ethanol results in increased autophagosome], in Hepatocytes, Cells, Cultured (PMID 24095927)
- Chloroquine promotes the reaction [Ethanol results in increased autophagosome assembly], in Myoblasts, Cell Line (PMID 24492484)
- [dihydromyricetin co-treated with Ethanol] results in increased autophagosome assembly, in Liver (PMID 28419832)
- Ethanol promotes the reaction [Chloroquine results in increased autophagosome assembly], in Myoblasts, Cell Line (PMID 24492484)
- Ethanol results in increased autophagosome assembly, in Myoblasts, Cell Line (PMID 24492484)
- Ethanol results in increased autophagosome assembly, in Liver, Hepatocytes, Cell Line (PMID 36708882)
- Chlormethiazole inhibits the reaction [Ethanol results in increased autophagy], in Liver (PMID 24892905)
- Ethanol results in increased autophagy, in Liver (PMID 24892905)
- CHRNA5 protein affects the reaction [Ethanol results in increased behavioral fear response] (PMID 29944862)
- Ethanol results in increased behavioral fear response (PMID 29944862)
- Cannabidiol inhibits the reaction [Ethanol results in increased behavioral response to ethanol] (PMID 28194850)
- [EFHD2 gene mutant form affects the susceptibility to Ethanol] which affects behavioral response to ethanol (PMID 28397836)
- [[EFHD2 gene mutant form affects the susceptibility to Ethanol] which results in increased behavioral response to ethanol] which results in increased drinking behavior (PMID 28397836)
- Ethanol results in increased behavioral response to ethanol (PMID 28194850)
- [TACR1 gene mutant form affects behavioral response to ethanol] which affects the susceptibility to Ethanol (PMID 18276852)
- [Zanamivir results in decreased behavioral response to ethanol] which results in decreased abundance of Ethanol, in Serum (PMID 39988212)
- AM 251 inhibits the reaction [Ethanol results in increased bile acid biosynthetic process], in Liver (PMID 28095641)
- BTG2 protein affects the reaction [Ethanol results in increased bile acid biosynthetic process], in Liver (PMID 28095641)
- Ethanol results in increased bile acid biosynthetic process, in Liver (PMID 24853400, 28095641)
- Ethanol results in increased bile acid biosynthetic process (PMID 30976847)
- Ethanol results in increased bile acid biosynthetic process, in Serum (PMID 28095641)
- Ethanol results in increased bile acid biosynthetic process, in Hepatocytes, Cells, Cultured (PMID 28095641)
- LRP6 protein affects the reaction [Ethanol results in increased bile acid biosynthetic process] (PMID 30976847)
- Melatonin inhibits the reaction [Ethanol results in increased bile acid biosynthetic process], in Liver (PMID 28095641)
- Melatonin inhibits the reaction [Ethanol results in increased bile acid biosynthetic process], in Hepatocytes, Cells, Cultured (PMID 28095641)
- MIR497 mRNA inhibits the reaction [Ethanol results in increased bile acid biosynthetic process], in Hepatocytes, Cells, Cultured (PMID 28095641)
- YY1 protein affects the reaction [Ethanol results in increased bile acid biosynthetic process], in Liver (PMID 28095641)
- Ethanol affects bile acid metabolic process, in Liver (PMID 35429548)
- [Ethanol affects bile acid metabolic process] which results in increased abundance of Cholic Acid, in Liver (PMID 35429548)
- [Ethanol affects bile acid metabolic process] which results in increased abundance of Taurocholic Acid, in Liver (PMID 35429548)
- [Ethanol affects bile acid metabolic process] which results in increased abundance of Taurodeoxycholic Acid, in Liver (PMID 35429548)
- [Ethanol affects bile acid metabolic process] which results in increased abundance of taurohyodeoxycholic acid, in Liver (PMID 35429548)
- Ethanol results in decreased bone remodeling, in Bone Marrow, Cells, Cultured (PMID 22892342)
- [Ethanol co-treated with 3-(2-hydroxy-4-(1,1-dimethylheptyl)phenyl)-4-(3-hydroxypropyl)cyclohexanol] affects brain development, in Fetus, Brain (PMID 31690747)
- [Ethanol co-treated with HU 211] affects brain development, in Fetus, Brain (PMID 31690747)
- Ethanol results in decreased C21-steroid hormone biosynthetic process, in Adrenal Cortex (PMID 29524503)
- [Ethanol results in decreased C21-steroid hormone biosynthetic process] which results in decreased abundance of Corticosterone, in Adrenal Cortex (PMID 29524503)
- ADORA2B protein inhibits the reaction [[Ethanol affects cAMP biosynthetic process] which results in decreased abundance of Cyclic AMP], in RAW 264.7 Cells (PMID 35143882)
- BAY 60-6583 inhibits the reaction [[Ethanol affects cAMP biosynthetic process] which results in decreased abundance of Cyclic AMP], in Liver (PMID 35143882)
- Ethanol affects cAMP biosynthetic process, in Liver (PMID 35143882)
- Ethanol affects cAMP biosynthetic process, in RAW 264.7 Cells (PMID 35143882)
- [Ethanol affects cAMP biosynthetic process] which results in decreased abundance of Cyclic AMP, in Liver (PMID 35143882)
- [Ethanol affects cAMP biosynthetic process] which results in decreased abundance of Cyclic AMP, in RAW 264.7 Cells (PMID 35143882)
- [ADH1 protein co-treated with Ethanol] results in increased cell death, in Hep G2 Cells (PMID 11981770)
- costunolide inhibits the reaction [Ethanol results in increased cell death], in Stomach, Epithelial Cells (PMID 26970604)
- Cyanamide promotes the reaction [[ADH1 protein co-treated with Ethanol] results in increased cell death], in Hep G2 Cells (PMID 11981770)
- dehydrocostus lactone inhibits the reaction [Ethanol results in increased cell death], in Stomach, Epithelial Cells (PMID 26970604)
- [Ethanol co-treated with lipopolysaccharide, E coli O55-B5] results in increased cell death, in Hippocampus, Neurons (PMID 33516661)
- Ethanol results in increased cell death, in Stomach, Epithelial Cells (PMID 26970604)
- [Galactose co-treated with Ethanol] results in increased cell death, in Hippocampus, Neurons (PMID 33516661)
- Omeprazole inhibits the reaction [Ethanol results in increased cell death], in Stomach, Epithelial Cells (PMID 26970604)
- pyrazole inhibits the reaction [[ADH1 protein co-treated with Ethanol] results in increased cell death], in Hep G2 Cells (PMID 11981770)
- Ethanol results in increased cell maturation, in Kupffer Cells (PMID 28882574)
- gadolinium chloride inhibits the reaction [Ethanol results in increased cell maturation], in Kupffer Cells (PMID 28882574)
- Ethanol results in decreased cell migration, in Neural Crest, Cell Line (PMID 35038560)
- MIR34A mRNA affects the reaction [Ethanol results in decreased cell migration], in Neural Crest, Cell Line (PMID 35038560)
- [ADH1 protein co-treated with Ethanol] results in decreased cell population proliferation, in Hep G2 Cells (PMID 11981770)
- Dexmedetomidine inhibits the reaction [Ethanol results in decreased cell population proliferation], in Dentate Gyrus, Neural Stem Cells (PMID 31954762)
- Ethanol results in decreased cell population proliferation, in Hippocampus (PMID 23544149)
- Ethanol results in decreased cell population proliferation, in Dentate Gyrus, Neural Stem Cells (PMID 31954762)
- Ethanol results in decreased cell redox homeostasis, in Stomach (PMID 28849987)
- [lard co-treated with Ethanol co-treated with High Fructose Corn Syrup] results in decreased cell redox homeostasis, in Liver (PMID 37023972)
- m-trifluoromethyl-diphenyl diselenide inhibits the reaction [[lard co-treated with Ethanol co-treated with High Fructose Corn Syrup] results in decreased cell redox homeostasis], in Liver (PMID 37023972)
- Ethanol affects cellular iron ion homeostasis, in Hepatocytes, Cells, Cultured, Mitochondria (PMID 33017621)
- Ethanol results in increased cellular lipid catabolic process, in Liver (PMID 24065054)
- Ethanol results in decreased cellular metabolic process, in Hepatocytes, Cell Line, Transformed (PMID 39862944)
- Ethanol results in decreased cellular metabolic process, in Hepatocytes, Cells, Cultured (PMID 34995708)
- Ethanol results in decreased cellular metabolic process, in Myoblasts, Cell Line (PMID 34687774)
- Ethanol results in decreased cellular metabolic process, in Hepatocytes, Cell Line (PMID 37271273)
- [Palmitic Acid co-treated with Ethanol] results in decreased cellular metabolic process, in Hepatocytes, Cell Line (PMID 37271273)
- Streptogramin B inhibits the reaction [Ethanol results in decreased cellular metabolic process], in Hepatocytes, Cell Line, Transformed (PMID 39862944)
- theaflavine gallate inhibits the reaction [Ethanol results in decreased cellular metabolic process], in Hepatocytes, Cell Line, Transformed (PMID 39862944)
- timosaponin B-II inhibits the reaction [Ethanol results in decreased cellular metabolic process], in Hepatocytes, Cell Line, Transformed (PMID 39862944)
- tubuloside A inhibits the reaction [Ethanol results in decreased cellular metabolic process], in Hepatocytes, Cell Line, Transformed (PMID 39862944)
- withaferin A inhibits the reaction [Ethanol results in decreased cellular metabolic process], in Hepatocytes, Cells, Cultured (PMID 34995708)
- 5-aminoisoquinolinone inhibits the reaction [Ethanol results in increased cellular response to DNA damage stimulus], in Liver (PMID 27984176)
- [BRCA1 gene mutant form results in increased susceptibility to Ethanol] which results in increased cellular response to DNA damage stimulus, in Embryo, Mammalian (PMID 26629949)
- Ethanol results in increased cellular response to DNA damage stimulus, in Liver (PMID 27984176)
- N-(oxo-5,6-dihydrophenanthridin-2-yl)-N,N-dimethylacetamide hydrochloride inhibits the reaction [Ethanol results in increased cellular response to DNA damage stimulus], in Liver (PMID 27984176)
- [OGG1 mutant form results in increased susceptibility to Ethanol] which results in increased cellular response to DNA damage stimulus, in Embryonic Structures (PMID 25354798)
- PARP1 protein affects the reaction [Ethanol results in increased cellular response to DNA damage stimulus], in Liver (PMID 27984176)
- Cannabidiol inhibits the reaction [Ethanol results in increased cellular response to nitrosative stress], in Liver (PMID 28935932)
- Cannabidiol inhibits the reaction [[Ethanol results in increased cellular response to nitrosative stress] which results in increased abundance of 3-nitrotyrosine], in Liver (PMID 28935932)
- Ethanol results in increased cellular response to nitrosative stress, in Liver (PMID 28935932)
- [Ethanol results in increased cellular response to nitrosative stress] which results in increased abundance of 3-nitrotyrosine, in Liver (PMID 28935932)
- Cannabidiol inhibits the reaction [Ethanol results in increased cellular response to oxidative stress], in Liver (PMID 28935932)
- Cannabidiol inhibits the reaction [[Ethanol results in increased cellular response to oxidative stress] which results in increased abundance of 4-hydroxy-2-nonenal], in Liver (PMID 28935932)
- Ethanol results in increased cellular response to oxidative stress, in Liver (PMID 28935932)
- [Ethanol results in increased cellular response to oxidative stress] which results in increased abundance of 4-hydroxy-2-nonenal, in Liver (PMID 28935932)
- 5,7-dihydroxy-6-methoxy-2-phenylchromen-4-one inhibits the reaction [Ethanol results in increased cholesterol biosynthetic process], in Serum (PMID 29476730)
- [Bicuculline co-treated with Ethanol] results in increased cholesterol biosynthetic process, in Serum (PMID 29044621)
- [Bicuculline co-treated with Ethanol] results in increased cholesterol biosynthetic process, in Hepatocytes (PMID 29044621)
- [Ethanol co-treated with Iron Carbonyl Compounds] results in increased cholesterol biosynthetic process, in Liver (PMID 24746831)
- Ethanol results in decreased cholesterol biosynthetic process, in Plasma (PMID 26858005)
- Ethanol results in increased cholesterol biosynthetic process, in Liver (PMID 24746831, 24853400)
- Ethanol results in increased cholesterol biosynthetic process, in Serum (PMID 29044621, 29476730)
- Ethanol results in increased cholesterol biosynthetic process, in Hepatocytes (PMID 29044621)
- gamma-Aminobutyric Acid inhibits the reaction [Ethanol results in increased cholesterol biosynthetic process], in Serum (PMID 29044621)
- gamma-Aminobutyric Acid inhibits the reaction [Ethanol results in increased cholesterol biosynthetic process], in Hepatocytes (PMID 29044621)
- HIF1A protein inhibits the reaction [5,7-dihydroxy-6-methoxy-2-phenylchromen-4-one inhibits the reaction [Ethanol results in increased cholesterol biosynthetic process]], in Serum (PMID 29476730)
- Muscimol inhibits the reaction [Ethanol results in increased cholesterol biosynthetic process], in Serum (PMID 29044621)
- Muscimol inhibits the reaction [Ethanol results in increased cholesterol biosynthetic process], in Hepatocytes (PMID 29044621)
- Quercetin inhibits the reaction [[Ethanol co-treated with Iron Carbonyl Compounds] results in increased cholesterol biosynthetic process], in Liver (PMID 24746831)
- Quercetin inhibits the reaction [Ethanol results in increased cholesterol biosynthetic process], in Liver (PMID 24746831)
- CCN1 protein inhibits the reaction [pterostilbene inhibits the reaction [Ethanol results in decreased cholesterol homeostasis]], in Liver (PMID 34405320)
- CCN1 protein inhibits the reaction [pterostilbene inhibits the reaction [[Ethanol results in decreased cholesterol homeostasis] which results in increased abundance of Cholesterol]], in Liver (PMID 34405320)
- Ethanol results in decreased cholesterol homeostasis, in Plasma (PMID 29317476)
- Ethanol results in decreased cholesterol homeostasis, in Liver (PMID 29317476, 34405320)
- [Ethanol results in decreased cholesterol homeostasis] which results in increased abundance of Cholesterol, in Plasma (PMID 29317476)
- [Ethanol results in decreased cholesterol homeostasis] which results in increased abundance of Cholesterol, in Liver (PMID 29317476, 34405320)
- [lard co-treated with Ethanol co-treated with High Fructose Corn Syrup] results in decreased cholesterol homeostasis, in Liver (PMID 37023972)
- m-trifluoromethyl-diphenyl diselenide inhibits the reaction [[lard co-treated with Ethanol co-treated with High Fructose Corn Syrup] results in decreased cholesterol homeostasis], in Liver (PMID 37023972)
- olaparib inhibits the reaction [Ethanol results in decreased cholesterol homeostasis], in Plasma (PMID 29317476)
- olaparib inhibits the reaction [[Ethanol results in decreased cholesterol homeostasis] which results in increased abundance of Cholesterol], in Plasma (PMID 29317476)
- pterostilbene inhibits the reaction [Ethanol results in decreased cholesterol homeostasis], in Liver (PMID 34405320)
- pterostilbene inhibits the reaction [[Ethanol results in decreased cholesterol homeostasis] which results in increased abundance of Cholesterol], in Liver (PMID 34405320)
- rucaparib inhibits the reaction [Ethanol results in decreased cholesterol homeostasis], in Plasma (PMID 29317476)
- rucaparib inhibits the reaction [[Ethanol results in decreased cholesterol homeostasis] which results in increased abundance of Cholesterol], in Plasma (PMID 29317476)
- [Dietary Fats co-treated with Cholesterol, Dietary co-treated with Dietary Sucrose co-treated with Fructose co-treated with Ethanol] affects cholesterol metabolic process, in Serum (PMID 37271273)
- [[Dietary Fats co-treated with Cholesterol, Dietary co-treated with Dietary Sucrose co-treated with Fructose co-treated with Ethanol] affects cholesterol metabolic process] which results in increased abundance of Cholesterol, in Serum (PMID 37271273)
- Ethanol affects cholesterol metabolic process, in Serum (PMID 31711802, 35143882, 37271273)
- Ethanol affects cholesterol metabolic process, in Liver (PMID 34192554, 39862944)
- [Ethanol affects cholesterol metabolic process] which results in increased abundance of Cholesterol, in Serum (PMID 31711802, 35143882, 37271273)
- [Ethanol affects cholesterol metabolic process] which results in increased abundance of Cholesterol, in Liver (PMID 34192554, 39862944)
- NFATC4 protein affects the reaction [[Ethanol affects cholesterol metabolic process] which results in increased abundance of Cholesterol], in Liver (PMID 34192554)
- PPARG protein affects the reaction [NFATC4 protein affects the reaction [[Ethanol affects cholesterol metabolic process] which results in increased abundance of Cholesterol]], in Liver (PMID 34192554)
- Silymarin inhibits the reaction [[Ethanol affects cholesterol metabolic process] which results in increased abundance of Cholesterol], in Serum (PMID 39862944)
- Silymarin inhibits the reaction [[Ethanol affects cholesterol metabolic process] which results in increased abundance of Cholesterol], in Liver (PMID 39862944)
- timosaponin B-II inhibits the reaction [[Ethanol affects cholesterol metabolic process] which results in increased abundance of Cholesterol], in Serum (PMID 39862944)
